Relations of Homo sapiens MBD3L5 in Comparative Toxicogenomics Database, through Pathway Commons

MBD3L5 is affected by aflatoxin B1 [PMID 27153756]; all-trans-retinoic acid [PMID 33167477]; valproic acid [PMID 29154799].